2-hydroxypentadecanoate (cpd25305) in ModelSEED biochemistry

formula C15H29O3, charge -1, mass 258.0; SMILES CCCCCCCCCCCCCC(O)C(=O)[O-]; InChIKey NKASEPJANRVKDD-UHFFFAOYSA-M

Synonyms: 2-hydroxypentadecanoic acid

MetaCyc CPD-8473

Consumed in:
- NADPH + 2-hydroxypentadecanoate => H2O + NADP + 7 H+ + artemisinate (rxn36483, EC 1.2.1.5)
- NADH + 2-hydroxypentadecanoate => H2O + NAD + 7 H+ + artemisinate (rxn36484, EC 1.2.1.5)